LPS core biosynthesis in Vibrio parahaemolyticus serotype O3:K6 (strain RIMD 2210633)

Class: Bacterial outer membrane biogenesis

Member: Phosphoheptose isomerase, gene gmhA (VP2288), UniProt Q87MG7, EC 5.3.1.28
  2 D-sedoheptulose 7-phosphate = D-glycero-alpha-D-manno-heptose 7-phosphate + D-glycero-beta-D-manno-heptose 7-phosphate [RHEA:27489]
  Cofactors: Zn(2+)
  Location: Cytoplasm
  Function: Catalyzes the isomerization of sedoheptulose 7-phosphate in D-glycero-D-manno-heptose 7-phosphate.
Member: ADP-L-glycero-D-manno-heptose-6-epimerase, gene hldD (VP0214), UniProt Q87T56, EC 5.1.3.20
  ADP-D-glycero-beta-D-manno-heptose = ADP-L-glycero-beta-D-manno-heptose [RHEA:17577]
  Cofactors: NADP(+)
Member: Bifunctional protein HldE, gene hldE (VP0424), UniProt Q87SJ9, EC 2.7.1.167, 2.7.7.70
  D-glycero-beta-D-manno-heptose 7-phosphate + ATP = D-glycero-beta-D-manno-heptose 1,7-bisphosphate + ADP + H(+) [RHEA:27473]
  D-glycero-beta-D-manno-heptose 1-phosphate + ATP + H(+) = ADP-D-glycero-beta-D-manno-heptose + diphosphate [RHEA:27465]
  Function: Catalyzes the phosphorylation of D-glycero-D-manno-heptose 7-phosphate at the C-1 position to selectively form D-glycero-beta-D-manno-heptose-1,7-bisphosphate.
  Function: Catalyzes the ADP transfer from ATP to D-glycero-beta-D-manno-heptose 1-phosphate, yielding ADP-D-glycero-beta-D-manno-heptose.
Member: 3-deoxy-D-manno-octulosonic acid kinase, gene kdkA (VP0196), UniProt Q87T74, EC 2.7.1.166
  an alpha-Kdo-(2->6)-lipid IVA + ATP = a 4-O-phospho-alpha-Kdo-(2->6)-lipid IVA + ADP + H(+) [RHEA:74271]
  Location: Cell inner membrane; Peripheral membrane protein; Cytoplasmic side
  Function: Catalyzes the ATP-dependent phosphorylation of the 3-deoxy-D-manno-octulosonic acid (Kdo) residue in Kdo-lipid IV(A) at the 4-OH position.
  Evidence for the pathway: by sequence model
